Thiocyanate: biotransformation pathway (enviPath, EAWAG-BBD)

Thiocyanate is one of the major constituents of waste water from factories for the gasification of coal, where various by-products are formed during the production of gas for fuel, coke, and substances for chemical industries. Cyanide is usually converted to thiocyanate by the addition reaction of sulfur since thiocyanate is less toxic than cyanide. The resultant thiocyanate is then treated to an activated sludge process, where microbes degrade this substance. Thiobacillus thioparus, which is a chemolithoautotrophic sulfur bacterium, can obtain energy by degradation of thiocyanate. Thiocyanate hydrolase, a newly found enzyme from Thiobacillus thioparus catalyzes the conversion of thiocyanate to carbonyl sulfide and ammonia. A model for the sequential reaction steps for thiocyanate hydrolase was presented, which involves four intermediates ([http://www.ncbi.nlm.nih.gov/pubmed/1577754|Katayama et al., 1992]). Carbonyl sulfide can be reduced by nitrogenase to carbon monoxide in Azotobacter vinelandii. The FeMo cofactor of nitrogenase`s molybdenum-iron protein was proposed to participate in this reaction, which may involve two intermediates ([http://www.ncbi.nlm.nih.gov/pubmed/7727396|Seefeldt et al., 1995]). In addition, carbon disulfide can be oxidized to carbonyl sulfide by an oxygenase in P. denitrificans. This process could be analogous to that seen in rat liver, in which carbon disulfide is oxidized by a P-450-containing NADPH-monoxygenase to produce monothiocarbonate (hydrated COS), rather than free COS itself, and "active sulfur" [S]. Carbon monoxide can be oxidized to carbon dioxide by methane monooxygenase in Methylococcus capsulatus, by carbon monoxide oxygenase in Pseudomonas aeruginosa, and by carbon monoxide dehydrogenase in many microbes. Thiocyanate can also be utilized by the heterotrophic bacterium 26B. Thiocyanate is hydrolyzed to cyanate and sulfide by an inducible enzyme in reaction A. Cyanate is hydrolyzed further to carbon dioxide and ammonia by cyanase. Cyanase activity in isolate 26B is also inducible and has been shown to hydrolyze cyanate under anaerobic conditions. Sulfide is oxidized to produce tetrathionate via the formation of thiosulfate. The ability to convert thiosulfate to tetrathionate is constitutive in reactions B and C. No further oxidation of tetrathionate occurred in a variety of heterotrophic bacteria. However, in T. tepidarius, thiosulfate can be oxidized to sulfate with the obligatory formation of tetrathionate as an intermediate. For other organosulfide metabolisms, see Dimethyl Sulfoxide & Organosulfide Cycle pathway.

Transformation steps:
1. Thiocyanate (C(#N)[S-]) => Sulfide ([S-2])
2. Thiocyanate (C(#N)[S-]) => Carbonyl sulfide (C(=O)=S)
3. Cyanate (C(#N)[O-]) => Carbon Dioxide (C(=O)=O)
4. Carbon disulfide (C(=S)=S) => Carbonyl sulfide (C(=O)=S)
5. Sulfide ([S-2]) => Thiosulfate (O=S(=O)([O-])[S-])
6. Carbonyl sulfide (C(=O)=S) => Carbon Monoxide ([C-]#[O+])
7. Thiosulfate (O=S(=O)([O-])[S-]) => Tetrathionate (O=S(=O)([O-])SSS(=O)(=O)[O-])
8. Carbon Monoxide ([C-]#[O+]) => Carbon Dioxide (C(=O)=O)
9. Carbon Monoxide ([C-]#[O+]) => Carbon Dioxide (C(=O)=O)
10. Carbon Monoxide ([C-]#[O+]) => Carbon Dioxide (C(=O)=O)